MNXR168398: 23S rRNA (guanine(2069)-N(7))-methyltransferase

Reaction: N(2)-methylguanosine(2069) in 23S rRNA (MNXM1090205) + S-adenosyl-L-homocysteine (MNXM1102167) = guanosine(2069) in 23S rRNA (MNXM1090206) + S-adenosyl-L-methionine (MNXM1363767)
Not balanced or not checked.
Compounds:
- N(2)-methylguanosine(2069) in 23S rRNA (MNXM1090205; rheaG:10688)
- S-adenosyl-L-homocysteine (MNXM1102167; chebi:57856), C14H20N6O5S, charge 0, SMILES NC1=NC=NC2=C1N=CN2[C@@H]1O[C@H](CSCC[C@H]([NH3+])C(=O)[O-])[C@@H](O)[C@H]1O
- guanosine(2069) in 23S rRNA (MNXM1090206; rheaG:10689)
- S-adenosyl-L-methionine (MNXM1363767; chebi:59789), C15H23N6O5S, charge 1, SMILES C[S+](CC[C@H]([NH3+])C(=O)[O-])C[C@H]1O[C@@H](N2C=NC3=C2N=CN=C3N)[C@H](O)[C@@H]1O
EC numbers: 2.1.1.264 (23S rRNA (guanine(2069)-N(7))-methyltransferase)

The same reaction in each source database:
- Rhea 43772: guanosine(2069) in 23S rRNA + S-adenosyl-L-methionine = N(2)-methylguanosine(2069) in 23S rRNA + S-adenosyl-L-homocysteine + H(+)
